Organism: Prosthecochloris aestuarii DSM 271
Source: RegPrecise 3
Regulator type: RNA regulatory element
Size: 5 genes in 2 operons
Method: comparative genomics reconstruction; positions are relative to the first gene's start codon

Regulated operons:
Operon thi4-thiE2-thiE1-thiD
  Element: ATGTTTCACCTTGGG... at -171 (score 60.7)
  thi4 (Paes_1007): Thiazole synthase Thi4
  thiE2 (Paes_1006): Thiamin-phosphate pyrophosphorylase (EC 2.5.1.3)
  thiE1 (Paes_1005): Thiamin-phosphate pyrophosphorylase (EC 2.5.1.3)
  thiD (Paes_1004): Phosphomethylpyrimidine kinase (EC 2.7.4.7)
Operon thiC
  Element: AATCATCTTAGGGGT... at -172 (score 65.8)
  thiC (Paes_1561): Thiamin biosynthesis protein ThiC

Regulon: TPP regulon
Biological process: Thiamine biosynthesis
Effector: Thiamine pyrophosphate
Regulator family: RF00059
Regulog: TPP - Chlorobiales
